ABL2
Type: protein
Organism: Homo sapiens
Identifier: P42684
Protein name: Tyrosine-protein kinase ABL2

Curated causal relations that act on it:
DIP2A (Disco-interacting protein 2 homolog A) up-regulates the activity of ABL2 by binding.
  Evidence (PMID 33622779; Mus musculus, pyramidal neuron): Here, using cultured hippocampal neurons pooled from both sexes of mice, we provide evidence that binding to cortactin tethers Abl2 in spines, where Abl2 and cortactin maintain the small pool of stable actin required for dendritic spine stability.

ABL1 (Tyrosine-protein kinase ABL1) up-regulates ABL2 by phosphorylation at Tyr261 (GLVTTLHyPAPKCNK).
  Evidence (PMID 15735735; Homo sapiens): The results show that arg is stabilized in response to 0.1 mm h2o2 by autophosphorylation of y-261, consistent with involvement of the arg kinase function in regulating arg levels. The results further demonstrate that c-abl-mediated phosphorylation of arg on y-261 similarly confers arg stabilization

ABL2 (Tyrosine-protein kinase ABL2) up-regulates ABL2 by phosphorylation at Tyr261 (GLVTTLHyPAPKCNK).
  Evidence (PMID 15735735; Homo sapiens): The results show that arg is stabilized in response to 0.1 mm h2o2 by autophosphorylation of y-261, consistent with involvement of the arg kinase function in regulating arg levels. The results further demonstrate that c-abl-mediated phosphorylation of arg on y-261 similarly confers arg stabilization

ABL2 (Tyrosine-protein kinase ABL2) stabilizes ABL2 by phosphorylation at Tyr261 (GLVTTLHyPAPKCNK).
  Evidence (PMID 15735735; in vitro): The results show that Arg is stabilized in response to 0.1 mM H2O2 by autophosphorylation of Y-261, consistent with involvement of the Arg kinase function in regulating Arg levels. The results further demonstrate that c-Abl-mediated phosphorylation of Arg on Y-261 similarly confers Arg stabilization.. These findings indicate that abrogation of the Arg kinase function by the Y261F mutation is dependent on phosphorylation of the Y-439 site.

PDGFRB (Platelet-derived growth factor receptor beta) up-regulates the activity of ABL2 by phosphorylation at Tyr303 (GGQYGEVyVGVWKKY), Tyr139 (EKLRVLGyNQNGEWS), Tyr272 (KCNKPTVyGVSPIHD), Tyr161 (QGWVPSNyITPVNSL), Tyr310 (YVGVWKKySLTVAVK), Tyr299 (HKLGGGQyGEVYVGV), Tyr116 (PNLFVALyDFVASGD).
  Evidence (PMID 34144039; in vitro): PDGFRβ directly phosphorylates multiple novel sites on the N-terminal half of Abl2, including Y116, Y139, and Y161 within the Src homology 3 domain, and Y299, Y303, and Y310 on the kinase domain.We also found that PDGFRβ-mediated phosphorylation of Abl2 in vitro activates Abl2 kinase activity, but mutation of these four tyrosines (Y116, Y161, Y272, and Y310) to phenylalanine abrogated PDGFRβ-mediated activation of Abl2.
  Evidence (PMID 34144039; Homo sapiens): PDGFRβ binds and phosphorylates Abl2 in cells. We report here the molecular mechanisms by which PDGFRβ binds, phosphorylates, and activates the Abl2 kinase.

RIN1 (Ras and Rab interactor 1) up-regulates ABL2 by phosphorylation.
  Evidence (PMID 15886098; Homo sapiens, breast; CrkL forms a constitutive complex with Abl, thus explaining the strong preference of Bcr-Abl for CrkL.): Rin1 binds to the abl sh3 and sh2 domains, and these inetractions stimulate abl2 catalytic activity. This leads to increased phosphorylation of crk and crkl

BTF3 (Transcription factor BTF3) increases the expression of ABL2 by transcriptional regulation (indirect).
  Evidence (PMID 17312387; Homo sapiens, pancreatic cancer cell): In contrast, BTF3 silencing resulted in down-regulation of several cancer-associated genes, including EPHB2, ABL2, HPSE2 and ATM, and up-regulation of KRAG, RRAS2, NFkappa-B, MRVI1, MADCAM1 and others. In conclusion, BTF3 is overexpressed in PDAC, where it acts as a transcriptional regulator rather than a direct modulator of apoptosis.

ABL2 (Tyrosine-protein kinase ABL2) destabilizes ABL2 by phosphorylation at Tyr439 (RLMTGDTyTAHAGAK).
  Evidence (PMID 15735735; in vitro): The results show that Arg is stabilized in response to 0.1 mM H2O2 by autophosphorylation of Y-261, consistent with involvement of the Arg kinase function in regulating Arg levels. The results further demonstrate that c-Abl-mediated phosphorylation of Arg on Y-261 similarly confers Arg stabilization.. These findings indicate that abrogation of the Arg kinase function by the Y261F mutation is dependent on phosphorylation of the Y-439 site.). Our results thus indicate that phosphorylation of Arg on Y-261 plays a dual role in retaining the Arg kinase function and preventing Arg degradation by blocking ubiquitination (Figure 6).